Interaction between lipid metabolism and macrophage polarization in atherosclerosis
Interaction between lipid metabolism and macrophage polarization in atherosclerosis. Xinge Wang, et al. iScience. 2025 Apr 18;28(4). PMC11978336, F2

Pathway whereby ceramides promote atherosclerosis (AS) development① Tumor necrosis factor (TNF)-α stimulates ceramide formation by activating neutral and acidic sphingomyelinase, and C2-ceramide, in turn, stimulates the expression of TNF-α by venous endothelial cells. TNF-α and ceramide may form a vicious cycle; ② ceramides exacerbate AS lesions by increasing cholesterol levels by downregulating the expression of the cholesterol elimination genes Cyp7a1, Abcg5, and Abcg8; ③ promoting foam cell formation by inhibiting macrophage digestion of oxidized low-density lipoprotein (ox-LDL), exacerbating AS; ④ by promoting trans-intimal transport of ox-LDL, ox-LDL is retained in the vascular endothelium, exacerbating AS; ⑤ by promoting the production of interleukin (IL)-6 and C-reactive protein (CRP), it exerts a pro-inflammatory effect and aggravates AS

Candidate Homo sapiens genes, from OCR of the figure and alias matching: CRP, ABCG8, CYP7A1, ABCG5
